Organism: Saccharomyces cerevisiae S288C

Components:
1. MPS2 (Monopolar spindle protein 2, UniProt P53159)
2. BBP1 (Spindle pole component BBP1, UniProt Q12365)

Evidence: physical interaction evidence used in manual assertion (ECO:0000353); intact:EBI-3871043
References: PMID 24112974

Complex: MPS2-BBP1 spindle pole body anchor complex
Complex Portal accession: CPX-1287
Also called: MPS2-BBP1 SPB anchor complex

Key mediator of the link between the nuclear envelope and the spindle pole body (SPB), anchoring the SPB to fusion sites of the inner nuclear membrane and outer nuclear membrane. Forms higher molecular weight assemblies with other SPB proteins (MPS3/P47069, SPC29/P33419) which hold the SPB in the nuclear envelope.

Properties: BBP1 and MPS2 are believed to interact via their coiled-coil regions.

Gene Ontology: membrane (GO:0016020); spindle pole body localization (GO:1990608); protein localization to spindle pole body (GO:0071988); nuclear envelope (GO:0005635); mitotic nuclear membrane mitotic spindle pole body tethering complex (GO:0106084); spindle pole body (GO:0005816)